Organism: Homo sapiens
Source: CollecTRI2
Regulator class: other regulator or complex
Content: signed links from curated resources and from text mining of abstracts (ExTRI2); counts in brackets are statements of an increase or a decrease

Targets with no sign in the literature, given a positive sign by the database's default rules (2):
- RCAN3 (regulator of calcineurin 3): GOA
- ATP2B1 (ATPase plasma membrane Ca2+ transporting 1): GOA

Regulator: SLC8A2 (solute carrier family 8 member A2)
